New targets in cancer cell metabolism are shown
Targeting Glucose Metabolism in Patients With Cancer. Shannon E. Elf, et al. Cancer. ;120(6):774-780. PMC4507501, F1

New targets in cancer cell metabolism are shown. The glycolytic enzymes pyruvate kinase M2 (PKM2) and phosphoglycerate mutase 1 (PGAM1) as well as the tricarboxylic acid (TCA) cycle enzyme isocitrate dehydrogenase (IDH) 1/2 have been recently identified as new and promising targets for cancer therapy. PKM2 catalyzes the conversion of phosphoenolpyruvate (PEP) into pyruvate while concurrently producing adenosine triphosphate, and has been shown to play a key role in promoting the Warburg effect in tumor cells. PGAM1 catalyzes the conversion of 3-phosphoglycerate (3PG) to 2-phosphoglycerate (2PG), and is uniquely positioned at the branching point between glycolysis and anabolic biosynthesis, making it an attractive anticancer target. PGAM1 activity is increased in many cancers, and its gene expression is believed to be upregulated due to loss of TP53 in cancer cells, because TP53 negatively regulates the PGAM1 level. IDH catalyzes the oxidative decarboxylation of isocitrate, producing α-ketoglutarate (α-KG) in the citric acid cycle. Both IDH1 and IDH2 produce nicotinamide adenine di-nucleotide phosphate (NADPH), and both have been identified as being mutated in human cancers, namely glioma and acute myeloid leukemia. G6-P indicates glucose 6-phosphate; PPP, pentose phosphate pathway; F6-P, fructose 6-phosphate; F1,6-BP, fructose 1,6-bisphosphate; Ac-CoA, acetyl coenzyme A.

Text mining of the figure suggests these Homo sapiens genes: PGAM1, IDH2, IDH1
Text mining of the figure suggests these Mus musculus genes: Pgam1, Idh2, Idh1, ac
